# Matrilin-1 - Matrilin-3 complex
Organism: Homo sapiens
Complex Portal accession: CPX-4503
Also called: Matrilin-1 - Matrilin-3 oligomer
Assembly: Homo-oligomer

A skeletal extracellular matrix complex that mediates interactions between major components of the extracellular matrix such as collagens and proteoglycans and contributes to their fibrillar network. Apparently restricted to epiphyseal growth and articular cartilage in foetal and neonatal tissues.

Properties: The structure of all matrilins is conserved: one or two von Willebrand factor A-like domains are interspersed by a variable number of epidermal growth factor-like calcium-binding domains and a small, C-terminal coiled-coil alpha-helical domain that facilitates oligomerisation. Matrilin-3 is the only family member with a single von Willebrand factor A-like domain. MATN1 and MATN3 form trimers, tetramers and higher order oligomers. The subunit ratio in heterotetramers has been suggested to be 1:1.

Gene Ontology: matrilin complex (GO:0120216); calcium ion binding (GO:0005509); extracellular matrix structural constituent (GO:0005201); extracellular matrix organization (GO:0030198); extracellular matrix (GO:0031012)

Components:
1. MATN3 (Matrilin-3, UniProt O15232)
2. MATN1 (Matrilin-1, UniProt P21941)

Disease: Multiple epiphyseal dysplasia [MONDO:0016648]: characterized by epiphyseal anomalies causing joint pain early in life, recurrent osteochondritis and early arthrosis.; Osteoarthritis [MONDO:0005178]: a noninflammatory degenerative joint disease occurring chiefly in older persons, characterised by degeneration of the articular cartilage, hypertrophy of bone at the margins and changes in the synovial membrane. It is accompanied by pain and stiffness, particularly after prolonged activity.; Spondyloepimetaphyseal dysplasia, matrilin-3 type [MONDO:0012108]: characterized by disproportionate early-onset dwarfism, bowing of the lower limbs, short, wide and stocky long bones with severe epiphyseal and metaphyseal changes, lumbar lordosis, hypoplastic iliac bones, flat ovoid vertebral bodies and normal hands.
Evidence: biological system reconstruction evidence based on inference from background scientific knowledge used in manual assertion (ECO:0005547)
References: PMID 15075323, PMID 10367731, PMID 29310791, PMID 10660556, PMID 9651330